# Geranylgeranyl pyrophosphate synthase (BTS1, YPL069C, UniProt Q12051); also called GGPP synthase, GGPPSase, BET2 suppressor protein 1, Geranylgeranyl diphosphate synthase, Dimethylallyltranstransferase, Geranyltranstransferase, Farnesyltranstransferase

Organism: Saccharomyces cerevisiae S288C
EC: 2.5.1.-, 2.5.1.1, 2.5.1.29, 2.5.1.10
Location: Cytoplasm
General function: Involved in isoprenoid biosynthetic process
Specific function: Catalyzes the trans-addition of the 3 molecules of IPP onto DMAPP to form geranylgeranyl pyrophosphate. Required for the membrane attachment of YPT1 and SEC4. May be involved in vesicle trafficking and protein sorting

## Pathways
Terpenoid backbone biosynthesis (PW002485); Terpenoid backbone biosynthesis (ec00900)

## Reactions
2-trans,6-trans-farnesyl diphosphate + Isopentenyl pyrophosphate => Pyrophosphate + 2-trans,6-trans,10-trans-geranylgeranyl diphosphate

## Metabolites
Dimethylallylpyrophosphate; Isopentenyl pyrophosphate; Pyrophosphate; Geranyl-PP; 2-trans,6-trans-farnesyl diphosphate; 2-trans,6-trans,10-trans-geranylgeranyl diphosphate; geranylgeranyl diphosphate

## Gene Ontology
Process: metabolic process; primary metabolic process; lipid metabolic process; cellular lipid metabolic process; isoprenoid metabolic process; isoprenoid biosynthetic process

## References
PMID 7665600, PMID 9169875, PMID 17322287, PMID 14562106, PMID 15296494, PMID 19245203, PMID 16554305, PMID 17535895